Heme A biosynthesis in Sphingopyxis alaskensis (strain DSM 13593 / LMG 18877 / RB2256) (Sphingomonas alaskensis)

Class: Porphyrin-containing compound metabolism

Sub-pathway: heme A from heme O
Step 1 of 1: Heme A synthase, gene ctaA (Sala_0242), UniProt Q1GWK6, EC 1.17.99.9
  Fe(II)-heme o + 2 A + H2O => Fe(II)-heme a + 2 AH2 [RHEA:63388]
  Cofactors: heme b
  Location: Cell membrane; Multi-pass membrane protein
  Evidence for the pathway: by sequence model
